hesperitin glycoside biosynthesis (MetaCyc pathway; reactions matched in BKMS-react)

1. UDP-L-rhamnose + hesperetin 7-O-beta-D-glucoside = UDP + hesperetin 7-O-[alpha-L-rhamnosyl-(1->6)-beta-D-glucoside]
   enzyme: flavanone 7-O-glucoside 2''-O-beta-L-rhamnosyltransferase (EC 2.4.1.236); hesperetin 7-O-glucoside 6''-O-rhamnosyltransferase (EC 2.4.1.B53)
   note: natural substrates
   ids: MetaCyc RXN-7759; BRENDA BR50663
2. Hesperetin 7-O-glucoside + UDP-L-rhamnose <=> Neohesperidin + UDP
   enzyme:  (EC 2.4.1); flavanone 7-O-glucoside 2''-O-beta-L-rhamnosyltransferase (EC 2.4.1.236)
   note: natural substrates
   ids: KEGG R08022; MetaCyc RXN-7760; SABIO-RK 11910
3. UDP-glucose + hesperetin = UDP + hesperetin 7-O-glucoside
   enzyme: flavanone 7-O-beta-glucosyltransferase (EC 2.4.1.185) [Homo sapiens UGT3A2; Mus musculus Ugt3a2]
   note: natural substrates
   ids: KEGG R08021; MetaCyc RXN-7755; BRENDA BS322276
4. S-adenosyl-L-methionine + eriodictyol = S-adenosyl-L-homocysteine + 4'-methoxyeriodictyol
   enzyme:  (EC 2.1.1); kaempferol 4'-O-methyltransferase (EC 2.1.1.155)
   note: natural substrates
   ids: MetaCyc RXN-7754; BRENDA BS374597
Gene names in square brackets are Swiss-Prot proteins with that EC number.